CPSF6: pathway-derived functional interactions
Reactome functional interaction network. Organism: Homo sapiens.

CPSF6 acts on [catalysis, same complex, shared input] ALYREF, CASC3, CDC40, CHTOP, CPSF1, CPSF2, CPSF3, CPSF4, CSTF1, CSTF2, CSTF2T, CSTF3, DDX39A, DDX39B, DHX38, EIF4A3, FIP1L1, MAGOH, MAGOHB, NCBP1, NCBP2, PABPN1, PAPOLA, POLDIP3, RBM8A, RNPS1, SARNP, SLU7, SRRM1, SRSF1, SRSF11, SRSF2, SRSF3, SRSF4, SRSF5, SRSF6, SRSF7, SRSF9, SYMPK, THOC1, THOC2, THOC3, THOC5, THOC6, THOC7, U2AF1, U2AF1L4, U2AF2, UPF3B, WDR33, ZC3H11A.
CPSF6 acts on and is acted on by [catalysis, same complex, shared input] CLP1, CPSF7, NUDT21, PCF11.
CPSF6 is functionally linked, without direction, to [same complex] AQR, BCAS2, BUD31, CCAR1, CD2BP2, CDC5L, CHERP, CRNKL1, CTNNBL1, CWC15, CWC22, CWC25, CWC27, DDX23, DDX42, DDX46, DDX5, DHX15, DHX16, DHX9, DNAJC8, EFTUD2, ELAVL1, ELAVL2, FUS, GPKOW, GTF2F1, GTF2F2, HNRNPA0, HNRNPA1, HNRNPA2B1, HNRNPA3, HNRNPC, HNRNPD, HNRNPF, HNRNPH1, HNRNPH2, HNRNPK, HNRNPL, HNRNPM, HNRNPR, HNRNPU, HNRNPUL1, HSPA8, ISY1, PCBP1, PCBP2, PHF5A, PLRG1, POLR2A, POLR2B, POLR2C, POLR2D, POLR2E, POLR2F, POLR2G, POLR2H, POLR2I, POLR2J, POLR2K, POLR2L, PPIE, PPIL1, PQBP1, PRCC, PRPF19, PRPF6, PRPF8, PTBP1, PUF60, RBM17, RBM22, RBM5, RBMX, SF3A1, SF3A2, SF3A3, SF3B1, SF3B2, SF3B3, SF3B4, SF3B5, SF3B6, SMNDC1, SNRNP200, SNRNP40, SNRPA1, SNRPB, SNRPB2, SNRPD1, SNRPD2, SNRPD3, SNRPE, SNRPF, SNRPG, SNRPN, SNW1, SRRM2, SRRT, SUGP1, TXNL4A, U2SURP, WBP11, XAB2, YBX1.